Organism: Gloeothece citriformis (strain PCC 7424) (Cyanothece sp. (strain PCC 7424))

Sub-pathway: L-isoleucine from 2-oxobutanoate
Step 2 of 4: Ketol-acid reductoisomerase (NADP(+)), gene ilvC (PCC7424_2051), UniProt B7KF23, EC 1.1.1.86
  (2R)-2,3-dihydroxy-3-methylbutanoate + NADP(+) = (2S)-2-acetolactate + NADPH + H(+) [RHEA:22068]
  (2R,3R)-2,3-dihydroxy-3-methylpentanoate + NADP(+) = (S)-2-ethyl-2-hydroxy-3-oxobutanoate + NADPH + H(+) [RHEA:13493]
  Cofactors: Mg(2+)
  Evidence for the pathway: by sequence model

Pathway: L-isoleucine biosynthesis (amino-acid biosynthesis) in Gloeothece citriformis (strain PCC 7424) (Cyanothece sp. (strain PCC 7424)).
